ARID5B (AT-rich interaction domain 5B)
Homo sapiens, CollecTRI

Content: signed transcription factor to target gene interactions collected from curated and text-mined resources

Activated targets (8):
- CEBPA (CCAAT enhancer binding protein alpha): GEREDB; PMID 17962384, 19913508
- GATA3 (GATA binding protein 3): SIGNOR; PMID 29326336
- MYB (MYB proto-oncogene, transcription factor): SIGNOR; PMID 29326336
- MYC (MYC proto-oncogene, bHLH transcription factor): SIGNOR; PMID 29326336
- PHF2 (PHD finger protein 2): ExTRI (sign from the factor's usual mode); PMID 24276541
- PPARG (peroxisome proliferator activated receptor gamma): GEREDB; PMID 17962384, 19913508
- RUNX1 (RUNX family transcription factor 1): SIGNOR; PMID 29326336
- TAL1 (TAL bHLH transcription factor 1, erythroid differentiation factor): SIGNOR; PMID 29326336

Repressed targets (1):
- LEP (leptin): ExTRI, GEREDB; PMID 18070594
